Oasl1: innate immunity interactions
Curated in InnateDB. Organism: Mus musculus.

- Complex of 45 interactors (physical association; Oasl1 dna, Irf7 dna, Fgl2 dna, Ccl5 dna, Edil3 dna, Hist1h2bb dna, Il10 dna, Rsad2 dna, Ccrn4l dna, Mx1 dna, Cd72 dna, Ifih1 dna, Cmpk2 dna, Zfp583 dna, Cbr2 dna, Oas3 dna, Mx2 dna, Gpr85 dna, Ifi27l2a dna, Bank1 dna, Olfr1230 dna, Oasl2 dna, Il27 dna, Stard6 dna, Ddx60 dna, Ddhd1 dna, Nusap1 dna, Nt5c3 dna, Rtp4 dna, Mrto4 dna, Cenpw dna, Htr2a dna, Siglec1 dna, Fbxo39 dna, Rad51 dna, Usp18 dna, Cdkn2c dna, Rdh14 dna, Plk1 dna, Ddx58 dna, Gm5129 dna, Dhx58 dna). chromatin immunoprecipitation assay, macrophage, bone marrow, PMID 22982991